Relations of Homo sapiens LRRC8C-DT in Comparative Toxicogenomics Database, through Pathway Commons

LRRC8C-DT is affected by S-(1,2-dichlorovinyl)-L-cysteine [PMID 35811015]; bisphenol A [PMID 31715268]; lipopolysaccharide [PMID 35811015]; sunitinib [PMID 31533062]; triclosan [PMID 30510588].